A human gene variant entry

Variations:
- polymorphism; OmimVar: 606074

Networks:
- Blood group carbohydrate antigen biosynthesis (nt06035)

This variant is GBGT1 FORS- allele.
KEGG variant 26301v1, Homo sapiens
Type: 
Gene: GBGT1  globoside alpha-1,3-N-acetylgalactosaminyltransferase 1 (FORS blood group)

References:
- Svensson L et al. Forssman expression on human erythrocytes: biochemical and genetic evidence of a new histo-blood group system. Blood 121:1459-68 (2013) PMID:23255552
